Organism: Aspergillus nidulans (strain FGSC A4 / ATCC 38163 / CBS 112.46 / NRRL 194 / M139) (Emericella nidulans)

Member: Very-long-chain 3-oxoacyl-CoA reductase, gene AN5861, UniProt Q5B0R9, EC 1.1.1.330
  a very-long-chain (3R)-3-hydroxyacyl-CoA + NADP(+) = a very-long-chain 3-oxoacyl-CoA + NADPH + H(+) [RHEA:48680]
  Location: Endoplasmic reticulum membrane; Single-pass membrane protein
  Function: Component of the microsomal membrane bound fatty acid elongation system, which produces the 26-carbon very long-chain fatty acids (VLCFA) from palmitate. Catalyzes the reduction of the 3-ketoacyl-CoA intermediate that is formed in each cycle of fatty acid elongation. VLCFAs serve as precursors for ceramide and sphingolipids.
  Evidence for the pathway: by similarity

Pathway: fatty acid biosynthesis (lipid metabolism) in Aspergillus nidulans (strain FGSC A4 / ATCC 38163 / CBS 112.46 / NRRL 194 / M139) (Emericella nidulans).
